Reaction: Monogalactosyldiacylglycerol (1-(9Z,12Z)-octadecadienoyl,2-(4Z,7Z,10Z,13Z)-hexadecatetraenoyl, 18:2(9Z,12Z)/16:4(4Z,7Z,10Z,13Z)) (MNXM146291) + a reduced ferredoxin [iron-sulfur] cluster (MNXM169) + 4 NADP(+) (MNXM5) + 2 H2O (WATER) = Monogalactosyldiacylglycerol (1-(9Z)-octadecenoyl,2-(4Z,7Z,10Z,13Z)-hexadecatetraenoyl, 18:1(9Z)/16:4(4Z,7Z,10Z,13Z)) (MNXM148359) + an oxidized ferredoxin [iron-sulfur] cluster (MNXM178) + O2 (MNXM735438) + 4 NADPH (MNXM738702)
Not balanced or not checked.
Compounds:
- Monogalactosyldiacylglycerol (1-(9Z,12Z)-octadecadienoyl,2-(4Z,7Z,10Z,13Z)-hexadecatetraenoyl, 18:2(9Z,12Z)/16:4(4Z,7Z,10Z,13Z)) (MNXM146291; biggM:mgdg1829Z12Z1644Z7Z10Z13Z)
- a reduced ferredoxin [iron-sulfur] cluster (MNXM169; metacycM:Reduced-ferredoxins), Fe2S2*8, charge 1, SMILES [*][*][Fe+2]1([*][*])[S-2][Fe+3]([*][*])([*][*])[S-2]1
- NADP(+) (MNXM5; chebi:58349), C21H25N7O17P3, charge -3, SMILES NC(=O)C1=CC=C[N+]([C@@H]2O[C@H](COP(=O)([O-])OP(=O)([O-])OC[C@H]3O[C@@H](N4C=NC5=C4N=CN=C5N)[C@H](OP(=O)([O-])[O-])[C@@H]3O)[C@@H](O)[C@H]2O)=C1
- H2O (WATER; mnx:WATER), H2O, charge 0, SMILES [H]O[H]
- Monogalactosyldiacylglycerol (1-(9Z)-octadecenoyl,2-(4Z,7Z,10Z,13Z)-hexadecatetraenoyl, 18:1(9Z)/16:4(4Z,7Z,10Z,13Z)) (MNXM148359; biggM:mgdg1819Z1644Z7Z10Z13Z)
- an oxidized ferredoxin [iron-sulfur] cluster (MNXM178; metacycM:Oxidized-ferredoxins), Fe2S2*8, charge 2, SMILES [*][*][Fe+3]1([*][*])[S-2][Fe+3]([*][*])([*][*])[S-2]1
- O2 (MNXM735438; chebi:15379), O2, charge 0, SMILES O=O
- NADPH (MNXM738702; chebi:57783), C21H26N7O17P3, charge -4, SMILES NC(=O)C1=CN([C@@H]2O[C@H](COP(=O)([O-])OP(=O)([O-])OC[C@H]3O[C@@H](N4C=NC5=C4N=CN=C5N)[C@H](OP(=O)([O-])[O-])[C@@H]3O)[C@@H](O)[C@H]2O)C=CC1

The same reaction in each source database:
- BiGG: Reduced ferredoxin + 2 H2O H2O + Monogalactosyldiacylglycerol (1-(9Z,12Z)-octadecadienoyl,2-(4Z,7Z,10Z,13Z)-hexadecatetraenoyl, 18:2(9Z,12Z)/16:4(4Z,7Z,10Z,13Z)) + 4 Nicotinamide adenine dinucleotide phosphate = Oxidized ferredoxin + Monogalactosyldiacylglycerol (1-(9Z)-octadecenoyl,2-(4Z,7Z,10Z,13Z)-hexadecatetraenoyl, 18:1(9Z)/16:4(4Z,7Z,10Z,13Z)) + 4 Nicotinamide adenine dinucleotide phosphate - reduced + O2 O2
- ModelSEED: 4 NADPH + O2 + Oxidizedferredoxin + Monogalactosyldiacylglycerol (1-(9Z)-octadecenoyl,2-(4Z,7Z,10Z,13Z)-hexadecatetraenoyl, 18:1(9Z)/16:4(4Z,7Z,10Z,13Z)) = 2 H2O + 4 NADP + Reducedferredoxin + Monogalactosyldiacylglycerol (1-(9Z,12Z)-octadecadienoyl,2-(4Z,7Z,10Z,13Z)-hexadecatetraenoyl, 18:2(9Z,12Z)/16:4(4Z,7Z,10Z,13Z))

Names: Omega-6 desaturase (18:2(9Z,12Z)/16:4(4Z,7Z,10Z,13Z)); omega-6 desaturase (18:2(9Z,12Z)/16:4(4Z,7Z,10Z,13Z)); R_MGDGW6DS1829Z12Z1644Z7Z10Z13Z

Source identifiers: BiGG MGDGW6DS1829Z12Z1644Z7Z10Z13Z, ModelSEED rxn34994
MetaNetX MNXR101549
